# (Ara-f)3-Hyp beta-L-arabinobiosidase
EC 3.2.1.187
Class: Hydrolases > Glycosylases > Glycosidases, i.e. enzymes that hydrolyse O- and S-glycosyl compounds
Systematic name: 4-O-(beta-L-arabinofuranosyl-(1->2)-beta-L-arabinofuranosyl-(1->2)-beta-L-arabinofuranosyl)-(2S,4S)-4-hydroxyproline beta-L-arabinofuranosyl-(1->2)-beta-L-arabinofuranose hydrolase
Also called: hypBA2 (gene name); beta-L-arabinobiosidase

Reaction:
  4-O-(beta-L-arabinofuranosyl-(1->2)-beta-L-arabinofuranosyl-(1->2)-beta-L-arabinofuranosyl)-(2S,4S)-4-hydroxyproline + H2O = 4-O-(beta-L-arabinofuranosyl)-(2S,4S)-4-hydroxyproline + beta-L-arabinofuranosyl-(1->2)-beta-L-arabinofuranose

Reactions in KEGG:
  4-O-(beta-L-Arabinofuranosyl-(1->2)-beta-L-arabinofuranosyl-(1->2)-beta-L-arabinofuranosyl)-(2S,4S)-4-hydroxyproline + H2O <=> 4-O-(beta-L-Arabinofuranosyl)-(2S,4S)-4-hydroxyproline + beta-L-Arabinofuranosyl-(1->2)-beta-L-arabinofuranose (R10579)

Substrates:
  4-O-(beta-L-arabinofuranosyl-(1->2)-beta-L-arabinofuranosyl-(1->2)-beta-L-arabinofuranosyl)-(2S,4S)-4-hydroxyproline; H2O

Products:
  4-O-(beta-L-arabinofuranosyl)-(2S,4S)-4-hydroxyproline; beta-L-arabinofuranosyl-(1->2)-beta-L-arabinofuranose

Comment:
  The enzyme, which was identified in the bacterium Bifidobacterium longum JCM1217, is specific for (Ara-f)3-Hyp, a sugar chain found in hydroxyproline-rich glyoproteins such as extensin and lectin. The enzyme was not able to accept (Ara-f)2-Hyp or (Ara-f)4-Hyp as substrates. In the presence of 1-alkanols, the enzyme demonstrates transglycosylation activity, retaining the anomeric configuration of the arabinofuranose residue.

Orthologs:
  beta-L-arabinobiosidase (hypBA2, K18206)

History:
  EC 3.2.1.187 created 2013

References:
  Fujita K et al. Molecular cloning and characterization of a beta-L-Arabinobiosidase in Bifidobacterium longum that belongs to a novel glycoside hydrolase family. J Biol Chem 286:5143-50 (2011) PMID:21149454
